Caption: Green arrows indicate findings published in the literature. Red arrows signify potential pathways. Mice on a diet-induced obesity (DIO) protocol have ad libitum access to a high-fat diet (HFD). These mice have changes in the gut microbiome, stool metabolomics, and hepatic gene expression. There are presumed changes in gut signaling, particularly in the bile acid signaling pathway. As a result, these mice are particularly predisposed to obesity and dysmetabolism. With TRF, cyclical fluctuation is restored in the gut microflora, luminal metabolites, and hepatic gene expression. Presumably TRF also restores oscillations in gut signaling. As a result, TRF protects against obesity and dysmetabolism. Abbreviations: CYP7A1, cytochrome P450 7A1; FGF15, fibroblast growth factor 15; FXR, farnesoid X receptor; LIPC, hepatic lipase.
Paper: Daily Eating Patterns and Their Impact on Health and Disease. Amir Zarrinpar, et al. Trends Endocrinol Metab. ;27(2):69-83. PMC5081399, Figure 2
Pathway figure: Green arrows indicate findings published in the literature
